A KEGG ortholog group

Functional classification:
- KEGG Orthology (KO) > Brite Hierarchies > Protein families: genetic information processing > Ubiquitin system
- KEGG Orthology (KO) > Brite Hierarchies > Protein families: genetic information processing > Chromosome and associated proteins
- KEGG Orthology (KO) > Brite Hierarchies > Protein families: genetic information processing > DNA repair and recombination proteins
- Ubiquitin system > Ubiquitin ligases (E3) > Multi subunit type E3 > Cul4 complex > Target recognizing subunit (DCAF)
- Chromosome and associated proteins > Eukaryotic type > Histone modification proteins > Other histone modification proteins
- DNA repair and recombination proteins > Eukaryotic type > DSBR (double strand breaks repair) > Other DSBR factors > Others

Name of this ortholog: WD repeat-containing protein 70
KEGG ortholog K24752
Symbol: WDR70

Genes in model organisms:
- Homo sapiens (human): WDR70
- Mus musculus (house mouse): Wdr70
- Drosophila melanogaster (fruit fly): CG5543
- Arabidopsis thaliana (thale cress): AT2G20330
- Rattus norvegicus (rat): Wdr70
- Danio rerio (zebrafish): wdr70
- Schizosaccharomyces pombe (fission yeast): wdr70
- Oryza sativa japonica (Japanese rice): 4348832

Cross-references:
- COG: COG2319

References:
- Zeng M et al. CRL4(Wdr70) regulates H2B monoubiquitination and facilitates Exo1-dependent resection. Nat Commun 7:11364 (2016) doi:10.1038/ncomms11364
